GALM (galactose mutarotase (aldose 1-epimerase))
Signalling relations curated in SPIKE. Organism: Homo sapiens.

- Interacts with: UEVLD (Y2H) [PMID 19549727]